Equation: viomycin + ATP = O-phosphoviomycin + ADP + H(+)
Left side:
- viomycin [viomycin(3+)]: CHEBI:60081; formula C25H46N13O10, charge 3; SMILES NC(=O)N/C=C1\NC(=O)[C@H](CO)NC(=O)[C@H](CO)NC(=O)[C@@H](NC(=O)C[C@@H]([NH3+])CCC[NH3+])CNC(=O)[C@H]([C@H]2C[C@H](O)NC(=[NH2+])N2)NC1=O
- ATP [ATP(4−)]: CHEBI:30616; formula C10H12N5O13P3, charge -4; SMILES Nc1ncnc2c1ncn2[C@@H]1O[C@H](COP(=O)([O-])OP(=O)([O-])OP(=O)([O-])[O-])[C@@H](O)[C@H]1O
Right side:
- O-phosphoviomycin [O-phosphoviomycin(1+)]: CHEBI:60080; formula C25H45N13O13P, charge 1; SMILES NC(=O)N/C=C1\NC(=O)[C@H](CO)NC(=O)[C@H](COP(=O)([O-])[O-])NC(=O)[C@@H](NC(=O)C[C@@H]([NH3+])CCC[NH3+])CNC(=O)[C@H]([C@H]2C[C@H](O)NC(=[NH2+])N2)NC1=O
- ADP [ADP(3−)]: CHEBI:456216; formula C10H12N5O10P2, charge -3; SMILES Nc1ncnc2c1ncn2[C@@H]1O[C@H](COP(=O)([O-])OP(=O)([O-])[O-])[C@@H](O)[C@H]1O
- H(+) [hydron]: CHEBI:15378; formula H, charge 1; SMILES [H+]
Reaction SMILES (left to right): [H][C@]1([C@]2([H])NC(=O)/C(=C/NC(N)=O)NC(=O)[C@H](CO)NC(=O)[C@H](CO)NC(=O)[C@@H](NC(=O)C[C@@H]([NH3+])CCC[NH3+])CNC2=O)C[C@H](O)NC(=[NH2+])N1.NC1=NC=NC2=C1N=CN2[C@@H]1O[C@H](COP(=O)([O-])OP(=O)([O-])OP(=O)([O-])[O-])[C@@H](O)[C@H]1O>>[H][C@]1([C@]2([H])NC(=O)/C(=C/NC(N)=O)NC(=O)[C@H](CO)NC(=O)[C@H](COP(=O)([O-])[O-])NC(=O)[C@@H](NC(=O)C[C@@H]([NH3+])CCC[NH3+])CNC2=O)C[C@H](O)NC(=[NH2+])N1.NC1=NC=NC2=C1N=CN2[C@@H]1O[C@H](COP(=O)([O-])OP(=O)([O-])[O-])[C@@H](O)[C@H]1O.[H+]
Status: approved, chemically balanced.

Enzymes curated in Swiss-Prot (1 proteins, 1 organisms):
- Streptomyces vinaceus: vph (P18623)

Literature: PMID:6163840

Enzyme classification: EC 2.7.1.103, viomycin kinase
Gene Ontology function: GO:0050394 viomycin kinase activity
Cross-references: KEGG R03607; MetaCyc VIOMYCIN-KINASE-RXN
Rhea entry RHEA:20509.
